MNXR119639: reaction in the MetaNetX namespace

Reaction: 12,18-didecarboxysiroheme (MNXM1100874) + 2 S-adenosyl-L-methionine (MNXM1363767) + 2 a reduced two electron carrier (MNXM36) = 2 5'-deoxyadenosine (MNXM1103313) + 2 acetate (MNXM26) + Fe-coproporphyrin III (MNXM53152) + 2 L-methionine (MNXM738804) + 2 Acceptor (MNXM8975)
Not balanced or not checked.
Compounds:
- 12,18-didecarboxysiroheme (MNXM1100874; seedM:cpd35389), C40H38FeN4O12, charge -6, SMILES CC1=C(CCC(=O)[O-])C2=CC3=C(CCC(=O)[O-])C(C)=C4C=C5[C@@H](CCC(=O)[O-])[C@](C)(CC(=O)[O-])C6=[N+]5[Fe-2]5(N2C1=C[C+]1N5C(=C6)[C@@H](CCC(=O)[O-])[C@]1(C)CC(=O)[O-])N43
- S-adenosyl-L-methionine (MNXM1363767; chebi:59789), C15H23N6O5S, charge 1, SMILES C[S+](CC[C@H]([NH3+])C(=O)[O-])C[C@H]1O[C@@H](N2C=NC3=C2N=CN=C3N)[C@H](O)[C@@H]1O
- a reduced two electron carrier (MNXM36; metacycM:Donor-H2), H4*, charge 0, SMILES [H][*]([H])([H])[H]
- 5'-deoxyadenosine (MNXM1103313; chebi:17319), C10H13N5O3, charge 0, SMILES C[C@H]1O[C@@H](N2C=NC3=C2N=CN=C3N)[C@H](O)[C@@H]1O
- acetate (MNXM26; chebi:30089), C2H3O2, charge -1, SMILES CC(=O)[O-]
- Fe-coproporphyrin III (MNXM53152; chebi:68438), C36H32FeN4O8, charge -4, SMILES CC1=C(CCC(=O)[O-])C2=CC3=[N+]4C(=CC5=C(C)C(CCC(=O)[O-])=C6C=C7C(C)=C(CCC(=O)[O-])C8=[N+]7[Fe-2]4(N2C1=C8)N56)C(C)=C3CCC(=O)[O-]
- L-methionine (MNXM738804; chebi:57844), C5H11NO2S, charge 0, SMILES CSCC[C@H]([NH3+])C(=O)[O-]
- Acceptor (MNXM8975; keggC:C00028)
EC numbers: 1.3.99

The same reaction in each source database:
- MetaCyc RXN-15809: 2 S-adenosyl-L-methionine + 12,18-didecarboxysiroheme + 2 a reduced two electron carrier => Fe-coproporphyrin III + 2 5'-deoxyadenosine + 2 L-methionine + 2 acetate + 2 an oxidized electron carrier + 2 H+
- ModelSEED rxn41877: 2 S-Adenosyl-L-methionine + 2 Donor-H2 + 12,18-didecarboxysiroheme = 2 Acetate + 2 L-Methionine + 2 H+ + 2 5'-Deoxyadenosine + 2 Acceptor + Fe-coproporphyrin III
